Reaction catalysed:
- (1H-pyrrole-2-carbonyl)-[peptidyl-carrier protein] + 3 bromide + 3 FADH2 + 3 O2 = (3,4,5-tribromo-1H-pyrrole-2-carbonyl)-[peptidyl-carrier protein] + 3 FAD + 6 H2O
Rhea reactions: (1H-pyrrole-2-carbonyl)-[peptidyl-carrier protein] + 3 bromide + 3 FADH2 + 3 O2 = (3,4,5-tribromo-1H-pyrrole-2-carbonyl)-[peptidyl-carrier protein] + 3 FAD + 6 H2O (RHEA:56468)

Swiss-Prot proteins (1 in 1 organisms):
- Pseudoalteromonas luteoviolacea (strain 2ta16): bmp2 (V4HJ70)

This is EC 1.14.19.57, 1H-pyrrole-2-carbonyl-[peptidyl-carrier protein] brominase.
Class: Oxidoreductases (EC 1.-.-.-) > Acting on paired donors, with incorporation or reduction of molecular oxygen. The oxygen incorporated need not be derived from O2 (EC 1.14.-.-) > With oxidation of a pair of donors resulting in the reduction of molecular oxygen to two molecules of water (EC 1.14.19.-)
Comments:
- The enzyme, characterized from marine bacteria of the Pseudoalteromonas genus, belongs to a family of FAD-dependent halogenases that act on acyl-carrier protein-tethered substrates.
- It catalyzes three successive rounds of bromination.
- While the order has not been verified, it is believed to resemble that of EC 1.14.19.56, due to significant sequence homology.
- Reduced FAD is provided in situ by a dedicated reductase and diffuses into the active site, where it reacts with the oxygen and bromide ion, resulting in formation of a bromoamine intermediate on a catalytic lysine side chain, and the eventual transfer of the bromide to the substrate.
- The enzyme from Pseudoalteromonas luteoviolacea 2ta16 is specific for bromide and does not accept chloride.
